Possible Homo sapiens genes, matched automatically to the figure's text: KRAS, IRS1, BRAF, BRAP

Caption: (A) Regulation of AKT and ERK in KRAS mutant cancer cells. Left: Untreated cells. Middle: AKTi-treated cells. Right: MEKi-treated cells. (B). Regulation of AKT and ERK in BRAF mutant cancer cells. Left: Untreated cells. Middle: AKTi-treated cells. Right: MEKi-treated cells. In the KRAS mutant cells, AKT is activated by both the mutant RAS and normal RTKs, but inhibited by a negative feedback mechanism through the RTK-IRS1-PI3K pathway. ATKi inhibits the phosphorylation of AKT, but also relieves the feedback inhibition of RTK and/or IRS1, leading to reactivation of AKT. ERK on the other hand is activated mainly by the mutant RAS, while inhibited by another feedback mechanism through CRAF. MEKi inhibits the phosphorylation of ERK, but relieves the feedback inhibition of CRAF, leading to the reactivation of ERK. In the BRAF mutant cells, AKT and ERK are regulated by similar positive and negative pathways as that in the KRAS mutant cells, except that ERK is activated by the mutant BRAF instead of KRAS.
Paper: Concomitant inhibition of receptor tyrosine kinases and downstream AKT synergistically inhibited growth of KRAS/BRAF mutant colorectal cancer cells. Qiaoling Song, et al. Oncotarget. 2017 Jan 17;8(3):5003-5015. PMC5354887, F7
Pathway figure: Concomitant inhibition of receptor tyrosine kinases and downstream AKT synergistically inhibited growth of KRAS/BRAF mutant colorectal cancer cells
